Data on one enzyme class from the literature (BRENDA)

Natural substrates and products:
- L-1-phosphatidyl-sn-glycerol + a [prolipoprotein]-L-cysteine -> sn-glycerol 1-phosphate + an [prolipoprotein]-S-1,2-diacyl-sn-glyceryl-L-cysteine; Vibrio phage VP3, Salmonella enterica subsp. enterica serovar Typhimurium, Escherichia coli, Staphylococcus aureus, Enterococcus faecalis, Enterococcus faecalis V19, Bacillus anthracis, Bacillus anthracis Ames 35, Corynebacterium glutamicum, Corynebacterium glutamicum RES167 [Wang 2004, Gan 1995, Qi 1995, Pailler 2012, Gan 1993, Reffuveille 2012, Okugawa 2012, Sangith 2019, Singh 2019, Dautin 2020]

Substrates and products:
- neutral phospholipid, dipalmitoyl phosphatidyl-ethanolamine, dipalmitoyl phosphatidyl-choline and diacylglycerol are no substrates; Escherichia coli [Mao 2016]
- dipalmitoyl phosphatidic acid + MKATKLVLGAVILGSTLLAGCSSN -> ? (weak activity); Escherichia coli [Mao 2016]
- dipalmitoyl phosphatidyl-L-serine + MKATKLVLGAVILGSTLLAGCSSN -> ? (weak activity); Escherichia coli [Mao 2016]
- dipalmitoyl-L-1-phosphatidyl-sn-glycerol + MKATKLVLGAVILGSTLLAGCSSN -> dipalmitoyl-sn-glycerol 1-phosphate + MKATKLVLGAVILGSTLLAGC-S-1,2-diacyl-sn-glyceryl-L-cysteine-SSN; Escherichia coli [Mao 2016]
- L-1-phosphatidyl-sn-glycerol + [MKATKSAVGSTLAGCSSHHHHHH]-L-cysteine -> sn-glycerol 1-phosphate + [MKATKSAVGSTLAGCSSHHHHHH]-S-1,2-diacyl-sn-glyceryl-L-cysteine; Escherichia coli [Sundaram 2012, Selvan 2008, Tamil Selvan 2006]
- L-1-phosphatidyl-sn-glycerol + [prolipoprotein MsmE]-L-cysteine -> sn-glycerol 1-phosphate + an [prolipoprotein MsmE]-S-1,2-diacyl-sn-glyceryl-L-cysteine; Streptococcus mutans serotype c, Streptococcus mutans serotype c ATCC 700610 [Arimoto 2008]
- L-1-phosphatidyl-sn-glycerol + MKATKLVLGAVILGSTLLAGCSS -> sn-glycerol 1-phosphate + MKATKLVLGAVILGSTLLAG-(S-1,2-diacyl-sn-glyceryl-L-cysteine) -SSN; Escherichia coli [Sankaran 1994]
- L-1-phosphatidyl-sn-glycerol + MKATKLVLGAVILGSTLLAGCSSN -> sn-glycerol 1-phosphate + MKATKLVLGAVILGSTLLAG-S-1,2-diacyl-sn-glyceryl-L-cysteine -SSN; Escherichia coli [Sankaran 1997]
- L-1-phosphatidyl-sn-glycerol + MKATKLVLGAVILGSTLLAGCSSN -> sn-glycerol 1-phosphate + MKATKLVLGAVILGSTLLAGC-S-1,2-diacyl-sn-glyceryl-L-cysteine-SSN; Escherichia coli [Mao 2016]
- L-1-phosphatidyl-sn-glycerol + MKATKSAVGSTLAGCSSHHHHHH -> sn-glycerol 1-phosphate + MKATKSAVGSTLAG-(S-1,2-diacyl-sn-glyceryl-L-cysteine)-SHHHHHH; Escherichia coli [Sangith 2019]
- L-1-phosphatidyl-sn-glycerol + MKATKSAVGSTLAGCSSHHHHHH -> sn-glycerol 1-phosphate + MKATKSAVGSTLAG-S-1,2-diacyl-sn-glyceryl-L-cysteine-SSHHHHHH; Lactococcus lactis, Lactococcus lactis ATCC 11454 [Banerjee 2013]

Inhibitors (-):
- diethylpyrocarbonate; Escherichia coli [Sankaran 1997]
- diethylpyrocarbonate (20-37% residual activity at 0.07 mM); Staphylococcus aureus [Qi 1995]
- n-octyl-beta-D-glucoside; Escherichia coli [Mao 2016]
- palmitic acid; Escherichia coli [Mao 2016]

KM:
- 0.007 mM for L-1-phosphatidyl-sn-glycerol (mutant enzyme H196Q, at pH 8.0 and 37°C); Escherichia coli [Sankaran 1997]
- 0.01 mM for L-1-phosphatidyl-sn-glycerol (wild type enzyme, at pH 8.0 and 37°C); Escherichia coli [Sankaran 1997]
- 0.02 mM for L-1-phosphatidyl-sn-glycerol (at pH 8.0 and 37°C); Lactococcus lactis [Banerjee 2013]
- 0.02 mM for MKATKSAVGSTLAGCSSHHHHHH (at pH 8.0 and 37°C); Lactococcus lactis [Banerjee 2013]
- 0.028 mM for MKATKLVLGAVILGSTLLAGCSSN (mutant enzyme H196Q, at pH 8.0 and 37°C); Escherichia coli [Sankaran 1997]
- 0.03 mM for L-1-phosphatidyl-sn-glycerol (mutant enzyme Y235S, at pH 8.0 and 37°C); Escherichia coli [Sankaran 1997]
- 0.03 mM for MKATKLVLGAVILGSTLLAGCSSN (wild type enzyme, at pH 8.0 and 37°C); Escherichia coli [Sankaran 1997]
- 0.067 mM for MKATKLVLGAVILGSTLLAGCSSN (mutant enzyme Y235S, at pH 8.0 and 37°C); Escherichia coli [Sankaran 1997]

Specific activity:
- 0.01486 µmol/min/mg (unpurified enzyme, at pH 8.0 and 37°C); Lactococcus lactis [Banerjee 2013]
- 0.2972 µmol/min/mg (20fold purified enzyme, at pH 8.0 and 37°C); Lactococcus lactis [Banerjee 2013]

Function:
- malfunction (inactivation of the enzyme enhances growth in a high concentration of Mn2+ or under oxidative stress in vitro, and significantly decreases virulence of Enterococcus faecalis); Enterococcus faecalis [Reffuveille 2012]
- metabolism (the enzyme is necessary for the acylation and membrane anchoring of two model lipoproteins expressed in Corynebacterium glutamicum: MusE, a C. glutamicum maltose-binding lipoprotein, and LppX, a Mycobacterium tuberculosis lipoprotein. However, the enzyme is not required for these proteins' signal peptide cleavage, or for LppX glycosylation. The enzyme is not necessary for growth on maltose); Corynebacterium glutamicum [Dautin 2020]
- physiological function (the enzyme is essential for the growth and viability); Salmonella enterica subsp. enterica serovar Typhimurium [Gan 1993]
- physiological function (the enzyme is essential for the viability); Salmonella enterica subsp. enterica serovar Typhimurium, Escherichia coli [Gan 1995]
- physiological function (the enzyme is required for efficient spore germination and full virulence of Bacillus anthracis); Bacillus anthracis [Okugawa 2012]
- physiological function (the enzyme plays an important role in the susceptibility of Vibrio cholerae phage VP3 infection); Vibrio phage VP3 [Wang 2004]

Localisation:
- membrane; Escherichia coli, Salmonella enterica subsp. enterica serovar Typhimurium, Lactococcus lactis [Tamil Selvan 2006, Gan 1995, Mao 2016, Banerjee 2013]
- membrane (an integral inner membrane protein, the enzyme's signature motif faces the periplasm); Escherichia coli [Pailler 2012]
- membrane (peripheral membrane protein on the cytoplasmic side of the inner-membrane); Escherichia coli [Selvan 2008]
- membrane (weakly associated to the inner membrane); Escherichia coli [Sangith 2019]

Variants:
- D129A (the mutation is not essential for enzyme activity); Escherichia coli [Pailler 2012]
- D88N (the mutation has no effect on enzyme activity); Escherichia coli [Mao 2016]
- D97N (the mutation has no effect on enzyme activity); Escherichia coli [Mao 2016]
- E151A (inactive); Escherichia coli [Mao 2016]
- E151A (the mutation is essential for enzyme activity); Escherichia coli [Pailler 2012]
- E151Q (inactive); Escherichia coli [Mao 2016]
- E243A (the mutation is essential for enzyme activity); Escherichia coli [Pailler 2012]
- G104A (the mutation is not essential for enzyme activity); Escherichia coli [Pailler 2012]
- G138I (inactive); Escherichia coli [Mao 2016]
- G138V (inactive); Escherichia coli [Mao 2016]
- G142A (inactive); Escherichia coli [Mao 2016]
- G142I (inactive); Escherichia coli [Mao 2016]
- G142V (inactive); Escherichia coli [Mao 2016]
- G145A (inactive); Escherichia coli [Mao 2016]
- G145I (inactive); Escherichia coli [Mao 2016]
- G145V (inactive); Escherichia coli [Mao 2016]
- G27L (inactive); Escherichia coli [Mao 2016]
- G27Q (inactive); Escherichia coli [Mao 2016]
- G27W (inactive); Escherichia coli [Mao 2016]
- G98A (the mutation is not essential for enzyme activity); Escherichia coli [Pailler 2012]
- H103N (inactive); Escherichia coli [Sankaran 1997]
- H103Q (the mutation is not essential for enzyme activity); Escherichia coli [Pailler 2012]
- H196N (the mutations result in an increase of in vitro activity (110% of wild type activity)); Escherichia coli [Sankaran 1997]
- H196Q (the mutation results in a significant reduction of in vitro activity (50% of wild type activity)); Escherichia coli [Sankaran 1997]
- H196R (the mutation results in a significant reduction of in vitro activity (50% of wild type activity)); Escherichia coli [Sankaran 1997]
- H2103Q (inactive); Escherichia coli [Sankaran 1997]
- H289Q (the mutation results in a reduction of in vitro activity (90% of wild type activity)); Escherichia coli [Sankaran 1997]
- H7Q (the mutant shows wild type activity); Escherichia coli [Sankaran 1997]
- H7Q/H24Q/H103Q/H289Q (inactive); Escherichia coli [Sankaran 1997]
- H7Q/H24Q/H196Q/H289Q (the mutations result in a reduction of in vitro activity (40% of wild type activity)); Escherichia coli [Sankaran 1997]
- H7Q/H24Q/H289Q (the mutations result in a reduction of in vitro activity (90% of wild type activity)); Escherichia coli [Sankaran 1997]
- H7Q/H289Q H7Q/H24Q/H289Q (the mutations result in an increase of in vitro activity (110% of wild type activity)); Escherichia coli [Sankaran 1997]
- R143A (inactive); Escherichia coli [Mao 2016]
- R143A (the mutation is essential for enzyme activity); Escherichia coli [Pailler 2012]
- R239A (the mutation is essential for enzyme activity); Escherichia coli [Pailler 2012]
- Y190F (the mutant shows 110% activity compared to the wild type enzyme); Escherichia coli [Sankaran 1997]
- Y201F (the mutant shows wild type activity); Escherichia coli [Sankaran 1997]
- Y235F (inactive); Escherichia coli [Sankaran 1997]
- Y235S (the mutant shows 60% activity compared to the wild type enzyme); Escherichia coli [Sankaran 1997]
- Y235T (inactive); Escherichia coli [Sankaran 1997]
- Y26A (inactive); Escherichia coli [Mao 2016]
- Y26F (inactive); Escherichia coli [Mao 2016]
- Y26F (the mutant shows 120% activity compared to the wild type enzyme); Escherichia coli [Sankaran 1997]
- Y26Q (inactive); Escherichia coli [Mao 2016]
- Y282F (the mutant shows 90% activity compared to the wild type enzyme); Escherichia coli [Sankaran 1997]
- Y62F (the mutant shows 120% activity compared to the wild type enzyme); Escherichia coli [Sankaran 1997]
- Y76F (the mutant shows 110% activity compared to the wild type enzyme); Escherichia coli [Sankaran 1997]

Subunits:
- x * 26000, SDS-PAGE; Salmonella enterica subsp. enterica serovar Typhimurium, Escherichia coli [Gan 1995]
- x * 31000, SDS-PAGE; Lactococcus lactis [Banerjee 2013]
- x * 31600, calculated from amino acid sequence; Staphylococcus aureus [Qi 1995]
- x * 32000, SDS-PAGE; Enterococcus faecalis [Reffuveille 2012]
- x * 35000, His-tagged enzyme, SDS-PAGE; Escherichia coli [Sangith 2019]

Temperature optimum:
- 37 °C; Lactococcus lactis [Banerjee 2013]

Crystal structure:
- in complex with phosphatidylglycerol and palmitic acid, hanging drop vapor diffusion method, using 0.1 M Tris (pH 6.5), 0.1 M CaCl2 and 13% (w/v) PEG2000 MME; Escherichia coli [Mao 2016]

Cloning:
- expressed in Escherichia coli BL21(DE3) cells; Escherichia coli, Lactococcus lactis [Sundaram 2012, Selvan 2008, Tamil Selvan 2006, Banerjee 2013, Sangith 2019]
- expressed in Escherichia coli CE43 (DE3) cells; Escherichia coli [Mao 2016]
- expressed in Escherichia coli DH5alpha cells; Corynebacterium glutamicum [Dautin 2020]
- expressed in Escherichia coli SK634 cells; Escherichia coli [Sankaran 1997]
- expressed in Escherichia coli strain SK634; Staphylococcus aureus [Qi 1995]
- expressed in Escherichia coli strains SK634 and SK635; Escherichia coli [Sankaran 1994]
- expressed in Escherichia coli strains SK634, SK635, and SK636; Salmonella enterica subsp. enterica serovar Typhimurium [Gan 1995]
- expressed in Salmonella typhimurium strain SE5221; Escherichia coli [Gan 1995]

Purification:
- CM Sepharose column chromatography; Lactococcus lactis [Banerjee 2013]
- HiTrap nickel column chromatography and Superdex 200 gel filtration; Escherichia coli [Mao 2016]

Enzyme: EC 2.5.1.145: phosphatidylglycerol-prolipoprotein diacylglyceryl transferase.
MetaCyc pathways: lipoprotein posttranslational modification
Protein:
- Escherichia coli, Vibrio phage VP3, Salmonella enterica subsp. enterica serovar Typhimurium, Staphylococcus aureus, Enterococcus faecalis, Enterococcus faecalis V19, Bacillus anthracis, Bacillus anthracis Ames 35, Lactococcus lactis, Lactococcus lactis ATCC 11454, Corynebacterium glutamicum, Corynebacterium glutamicum RES167 [Sundaram 2012, Selvan 2008, Wang 2004, Tamil Selvan 2006, Gan 1995, Qi 1995, Sankaran 1997, Gan 1993, Sankaran 1994, Reffuveille 2012, Okugawa 2012, Banerjee 2013, Dautin 2020]
- lgt (P60955); Escherichia coli [Gan 1995, Pailler 2012, Mao 2016, Sangith 2019, Singh 2019]
- lgt (P72482); Streptococcus mutans serotype c, Streptococcus mutans serotype c ATCC 700610 [Arimoto 2008]
Names used:
- LGT; Escherichia coli, Vibrio phage VP3, Salmonella enterica subsp. enterica serovar Typhimurium, Staphylococcus aureus, Enterococcus faecalis, Bacillus anthracis, Streptococcus mutans serotype c, Lactococcus lactis, Corynebacterium glutamicum [Sundaram 2012, Selvan 2008, Wang 2004, Tamil Selvan 2006, Gan 1995, Qi 1995, Sankaran 1997, Pailler 2012, Gan 1993, Sankaran 1994, Reffuveille 2012, Okugawa 2012, Mao 2016, Arimoto 2008, Banerjee 2013, Sangith 2019, Singh 2019, Dautin 2020]
- lipoprotein diacylglyceryl transferase; Escherichia coli [Mao 2016, Sangith 2019]
- phosphatidylglycerol-prolipoprotein diacylglyceryl transferase; Escherichia coli [Tamil Selvan 2006]
- phosphatidylglycerol: prolipoprotein diacylglyceryl transferase; Escherichia coli [Selvan 2008]
- phosphatidylglycerol: prolipoproteindiacylglyceryl transferase; Lactococcus lactis [Banerjee 2013]
- phosphatidylglycerol::prolipoprotein diacylglyceryl transferase; Escherichia coli, Corynebacterium glutamicum [Pailler 2012, Dautin 2020]
- phosphatidylglycerol:prolipoprotein diacylglyceryl transferase; Escherichia coli, Salmonella enterica subsp. enterica serovar Typhimurium [Sundaram 2012, Tamil Selvan 2006, Gan 1995, Sankaran 1997, Sangith 2019]
- phosphatidylglycerol:prolipoproteindiacylglyceryl transferase; Escherichia coli [Mao 2016]
- prolipoprotein diacylglyceryl transferase; Escherichia coli, Vibrio phage VP3, Staphylococcus aureus, Enterococcus faecalis, Bacillus anthracis, Streptococcus mutans serotype c, Lactococcus lactis [Sundaram 2012, Selvan 2008, Wang 2004, Qi 1995, Sankaran 1997, Reffuveille 2012, Okugawa 2012, Arimoto 2008, Banerjee 2013, Singh 2019]
- prolipoprotein glyceryl transferase; Salmonella enterica subsp. enterica serovar Typhimurium [Gan 1993]
- umpA; Escherichia coli [Gan 1995]

References:
[Sundaram 2012] Sundaram, S.; Banerjee, S.; Sankaran, K. The first nonradioactive fluorescence assay for phosphatidylglycerol prolipoprotein diacylglyceryl transferase that initiates bacterial lipoprotein biosynthesis (2012), Anal. Biochem., 423, 163-170 .
[Selvan 2008] Selvan, A.; Sankaran, K. Localization and characterization of prolipoprotein diacylglyceryl transferase (Lgt) critical in bacterial lipoprotein biosynthesis (2008), Biochimie, 90, 1647-1655 .
[Wang 2004] Wang, D.; Guo, X.; Diao, B.; Liang, W.; Qiu, H.; Gao, S.; Kan, B. Prolipoprotein diacylglyceryl transferase (Igt) is a gene associated with receptor of V. cholerae phage VP3 (2004), Chin. J. Microbiol. Immunol., 24, 564-567 .
[Tamil Selvan 2006] Tamil Selvan, A.; Sankaran, K. Bacterial lipid modification in vitro synthetic peptide substrate for phosphatidylglycerol-prolipoprotein diacylglyceryl transferase (2006), Indian J. Biotechnol., 5, 327-331 .
[Gan 1995] Gan, K.; Sankaran, K.; Williams, M.G.; Aldea, M.; Rudd, K.E.; Kushner, S.R.; Wu, H.C. The umpA gene of Escherichia coli encodes phosphatidylglycerol prolipoprotein diacylglyceryl transferase (lgt) and regulates thymidylate synthase levels through translational coupling (1995), J. Bacteriol., 177, 1879-1882 .
[Qi 1995] Qi, H.; Sankaran, K.; Gan, K.; Wu, H. Structure-function relationship of bacterial prolipoprotein diacylglyceryl transferase Functionally significant conserved regions (1995), J. Bacteriol., 177, 6820-6824 .
[Sankaran 1997] Sankaran, K.; Gan, K.; Rash, B.; Qi, H.Y.; Wu, H.C.; Rick, P.D. Roles of histidine-103 and tyrosine-235 in the function of the prolipoprotein diacylglyceryl transferase of Escherichia coli (1997), J. Bacteriol., 179, 2944-2948 .
[Pailler 2012] Pailler, J.; Aucher, W.; Pires, M.; Buddelmeijer, N. Phosphatidylglycerol prolipoprotein diacylglyceryl transferase (Lgt) of Escherichia coli has seven transmembrane segments, and its essential residues are embedded in the membrane (2012), J. Bacteriol., 194, 2142-2151 .
[Gan 1993] Gan, K.; Gupta, S.; Sankaran, K.; Schmid, M.; Wu, H. Isolation and characterization of a temperature-sensitive mutant of Salmonella typhimurium defective in prolipoprotein modification (1993), J. Biol. Chem., 268, 16544-16550 .
[Sankaran 1994] Sankaran, K.; Wu, H.C. Lipid modification of bacterial prolipoprotein. Transfer of diacylglyceryl moiety from phosphatidylglycerol (1994), J. Biol. Chem., 269, 19701-19706 .
[Reffuveille 2012] Reffuveille, F.; Serror, P.; Chevalier, S.; Budin-Verneuil, A.; Ladjouzi, R.; Bernay, B.; Auffray, Y.; Rince, A. The prolipoprotein diacylglyceryl transferase (Lgt) of Enterococcus faecalis contributes to virulence (2012), Microbiology, 158, 816-825 .
[Okugawa 2012] Okugawa, S.; Moayeri, M.; Pomerantsev, A.; Sastalla, I.; Crown, D.; Gupta, P.; Leppla, S. Lipoprotein biosynthesis by prolipoprotein diacylglyceryl transferase is required for efficient spore germination and full virulence of Bacillus anthracis (2012), Mol. Microbiol., 83, 96-109 .
[Mao 2016] Mao, G.; Zhao, Y.; Kang, X.; Li, Z.; Zhang, Y.; Wang, X.; Sun, F.; Sankaran, K.; Zhang, X.C. Crystal structure of E. coli lipoprotein diacylglyceryl transferase (2016), Nat. Commun., 7, 10198 .
[Arimoto 2008] Arimoto, T.; Igarashi, T. Role of prolipoprotein diacylglyceryl transferase (Lgt) and lipoprotein-specific signal peptidase II (LspA) in localization and physiological function of lipoprotein MsmE in Streptococcus mutans (2008), Oral Microbiol. Immunol., 23, 515-519 .
[Banerjee 2013] Banerjee, S.; Sankaran, K. First ever isolation of bacterial prolipoprotein diacylglyceryl transferase in single step from Lactococcus lactis (2013), Protein Expr. Purif., 87, 120-128 .
[Sangith 2019] Sangith, N.; Kumar, S.; Sankaran, K. Evidence to suggest bacterial lipoprotein diacylglyceryl transferase (Lgt) is a weakly associated inner membrane protein (2019), J. Membr. Biol., 252, 563-575 .
[Singh 2019] Singh, W.; Bilal, M.; McClory, J.; Dourado, D.; Quinn, D.; Moody, T.S.; Sutcliffe, I.; Huang, M. Mechanism of phosphatidylglycerol activation catalyzed by prolipoprotein diacylglyceryl transferase (2019), J. Phys. Chem. B, 123, 7092-7102 .
[Dautin 2020] Dautin, N.; Argentini, M.; Mohiman, N.; Labarre, C.; Cornu, D.; Sago, L.; Chami, M.; Dietrich, C.; de Sousa d'Auria, C.; Houssin, C.; Masi, M.; Salmeron, C.; Bayan, N. Role of the unique, non-essential phosphatidylglycerol prolipoprotein diacylglyceryl transferase (Lgt) in Corynebacterium glutamicum (2020), Microbiology, 166, 759-776 .